Organism: Clostridium acetobutylicum (strain ATCC 824 / DSM 792 / JCM 1419 / IAM 19013 / LMG 5710 / NBRC 13948 / NRRL B-527 / VKM B-1787 / 2291 / W)

Sub-pathway: L-tryptophan from chorismate
Step 2 of 5: Anthranilate phosphoribosyltransferase, gene trpD (CA_C3161), UniProt Q97EF2, EC 2.4.2.18
  N-(5-phospho-beta-D-ribosyl)anthranilate + diphosphate = 5-phospho-alpha-D-ribose 1-diphosphate + anthranilate [RHEA:11768]
  Cofactors: Mg(2+)
  Evidence for the pathway: by sequence model
Step 3 of 5: N-(5'-phosphoribosyl)anthranilate isomerase, gene trpF (CA_C3159), UniProt Q97EF4, EC 5.3.1.24
  N-(5-phospho-beta-D-ribosyl)anthranilate = 1-(2-carboxyphenylamino)-1-deoxy-D-ribulose 5-phosphate [RHEA:21540]
  Evidence for the pathway: by sequence model
Step 4 of 5: Indole-3-glycerol phosphate synthase, gene trpC (CA_C3160), UniProt Q97EF3, EC 4.1.1.48
  1-(2-carboxyphenylamino)-1-deoxy-D-ribulose 5-phosphate + H(+) = (1S,2R)-1-C-(indol-3-yl)glycerol 3-phosphate + CO2 + H2O [RHEA:23476]
  Evidence for the pathway: by sequence model
Step 5 of 5: Tryptophan synthase alpha chain, gene trpA (CA_C3157), UniProt Q97EF6, EC 4.2.1.20
  (1S,2R)-1-C-(indol-3-yl)glycerol 3-phosphate + L-serine = D-glyceraldehyde 3-phosphate + L-tryptophan + H2O [RHEA:10532]
  Evidence for the pathway: by sequence model
Step 5 of 5: Tryptophan synthase beta chain, gene trpB (CA_C3158), UniProt Q97EF5, EC 4.2.1.20
  (1S,2R)-1-C-(indol-3-yl)glycerol 3-phosphate + L-serine = D-glyceraldehyde 3-phosphate + L-tryptophan + H2O [RHEA:10532]
  Cofactors: pyridoxal 5'-phosphate
  Function: The beta subunit is responsible for the synthesis of L-tryptophan from indole and L-serine.
  Evidence for the pathway: by sequence model

Pathway: L-tryptophan biosynthesis (amino-acid biosynthesis) in Clostridium acetobutylicum (strain ATCC 824 / DSM 792 / JCM 1419 / IAM 19013 / LMG 5710 / NBRC 13948 / NRRL B-527 / VKM B-1787 / 2291 / W).
